Organism: Vibrio harveyi ATCC BAA-1116
Source: RegPrecise 3
Regulator type: RNA regulatory element
Size: 1 genes in 1 operons
Method: comparative genomics reconstruction; positions are relative to the first gene's start codon

Regulated operons:
Operon add
  Element: TATAATCGCGCCGTT... at -199 (score 66.8)
  add (VIBHAR_06421): Adenosine deaminase (EC 3.5.4.4)

Regulon: Purine regulon
Biological process: Purine metabolism
Effector: Guanine; Adenine
Regulator family: RF00167
Regulog: Purine - Vibrionales
